(S)-3-Acetyloctanal + Amino acid <=> 2-Methyl-3-n-amyl-dihydropyrrole + 2-Oxo acid
KEGG reaction R11672

Equation
(S)-3-Acetyloctanal + Amino acid <=> 2-Methyl-3-n-amyl-dihydropyrrole + 2-Oxo acid

Compounds
- Amino acid (C00045, C2H4NO2R)
- 2-Oxo acid (C00161, C2HO3R)
- (S)-3-Acetyloctanal (C21139, C10H18O2)
- 2-Methyl-3-n-amyl-dihydropyrrole (C21571, C10H19N)

Pathways
- Prodigiosin biosynthesis (map00333)
- Metabolic pathways (map01100)
- Biosynthesis of secondary metabolites (map01110)

Modules
- Prodigiosin biosynthesis, L-proline => prodigiosin (M00837)

Enzymes
- (EC 2.6.1.-)

Orthologs
- 3-acetyloctanal aminotransferase (pigE, K21778)

Comment
- aminotransferase
